Organism: Homo sapiens

Regulation collected from pathway and interaction resources:
1. AKT2 (RAC-beta serine/threonine-protein kinase) inhibits [this gene product] [ACSN, REACH, RLIMS-P, SIGNOR, Sparser, iPTMnet; PMID 15753124, 17276404, 27530212, 32940941]
2. AKT1 (RAC-alpha serine/threonine-protein kinase) acts on [this gene product] [ACSN, REACH; PMID 15753124, 17276404]
3. AKT3 (RAC-gamma serine/threonine-protein kinase) acts on [this gene product] [ACSN, RLIMS-P; PMID 15753124]
4. ATM (Serine-protein kinase ATM) acts on [this gene product] [SPIKE; PMID 17525332]
5. AR (Androgen receptor) regulates transcription of [this gene product] [HTRIdb; PMID 20610535]
6. E2F4 (Transcription factor E2F4) regulates transcription of [this gene product] [HTRIdb; PMID 17531812]
7. FOXP3 (Forkhead box protein P3) regulates transcription of [this gene product] [HTRIdb; PMID 20554955]
8. Phosphorylation at Ser99 by AKT2 [REACH, RLIMS-P, SIGNOR, Sparser; PMID 15753124, 17276404, 27530212, 32940941]
9. Binding partners, no direction known: ATN1 [HPRD, SPIKE; PMID 16713569]

Intercellular roles and location: intracellular

Target: STXBP4
Identifier: Q6ZWJ1
Protein name: Syntaxin-binding protein 4